# Diltiazem malate (USAN)
KEGG drug D03830
Also called: Tiamate (TN)

Properties
Formula: C22H26N2O4S. C4H6O5
Exact mass: 548.1829
Mol weight: 548.61

Efficacy
Antiarrhythmic, Antihypertensive, Vasodilator (coronary), Calcium channel blocker

Targets
CACNA1-L

Pathways of the targets
cAMP signaling pathway (hsa04024)
Cardiac muscle contraction (hsa04260)
Adrenergic signaling in cardiomyocytes (hsa04261)
Vascular smooth muscle contraction (hsa04270)

Metabolism
Enzyme: CYP3A4

Class
Cardiovascular agent
DG01575  Calcium channel blocker
DG01496  Calcium channel L type blocker
DG01653  Antiarrhythmics
DG03231  Antihypertensive
Metabolizing enzyme substrate
DG01633  CYP3A/CYP3A4 substrate
DG02913  CYP3A4 substrate

Classification
Anatomical Therapeutic Chemical (ATC) classification > C CARDIOVASCULAR SYSTEM > C05 VASOPROTECTIVES > C05A AGENTS FOR TREATMENT OF HEMORRHOIDS AND ANAL FISSURES FOR TOPICAL USE > C05AE Muscle relaxants > C05AE03 Diltiazem
Anatomical Therapeutic Chemical (ATC) classification > C CARDIOVASCULAR SYSTEM > C08 CALCIUM CHANNEL BLOCKERS > C08D SELECTIVE CALCIUM CHANNEL BLOCKERS WITH DIRECT CARDIAC EFFECTS > C08DB Benzothiazepine derivatives > C08DB01 Diltiazem
Drug groups > Cardiovascular agent > DG01575  Calcium channel blocker > DG01496  Calcium channel L type blocker > DG00331  Diltiazem
Drug groups > Cardiovascular agent > DG01653  Antiarrhythmics > DG00331  Diltiazem
Drug groups > Cardiovascular agent > DG03231  Antihypertensive > DG00331  Diltiazem
Drug groups > Metabolizing enzyme substrate > DG01633  CYP3A/CYP3A4 substrate > DG02913  CYP3A4 substrate > DG00331  Diltiazem
Target-based classification of drugs > Ion channels > Voltage-gated ion channels > Calcium channels > CACNA1-L
Drug metabolizing enzymes and transporters [br08309.html] > Drug metabolizing enzymes

Comment
Benzothiazepine derivative
ATC code: C05AE03 C08DB01
Chemical structure group: DG00331
Product (DG00331): D00616<JP/US>

Cross-references
CAS: 144604-00-2
PubChem: 17397916
LigandBox: D03830
J-GLOBAL: J2.207.575F
